stearoyl alpha-lysolecithin
Sus scrofa, Comparative Toxicogenomics Database, MeSH C026564

Effects on cell and tissue processes:
- [Bungarotoxins affects metabolic process] which results in decreased abundance of stearoyl alpha-lysolecithin, in Serum (PMID 34343594)
